Protoporphyrin-IX biosynthesis in Helicobacter acinonychis (strain Sheeba)

Class: Porphyrin-containing compound metabolism

Sub-pathway: 5-aminolevulinate from L-glutamyl-tRNA(Glu)
Step 1 of 2: Glutamyl-tRNA reductase, gene hemA (Hac_1379), UniProt Q17W63, EC 1.2.1.70
  (S)-4-amino-5-oxopentanoate + tRNA(Glu) + NADP(+) = L-glutamyl-tRNA(Glu) + NADPH + H(+) [RHEA:12344]
  Evidence for the pathway: by sequence model
Step 2 of 2: Glutamate-1-semialdehyde 2,1-aminomutase, gene hemL (Hac_1022), UniProt Q17X40, EC 5.4.3.8
  (S)-4-amino-5-oxopentanoate = 5-aminolevulinate [RHEA:14265]
  Cofactors: pyridoxal 5'-phosphate
  Location: Cytoplasm
  Evidence for the pathway: by sequence model

Sub-pathway: coproporphyrinogen-III from 5-aminolevulinate
Step 2 of 4: Porphobilinogen deaminase, gene hemC (Hac_1381), UniProt Q17W61, EC 2.5.1.61
  4 porphobilinogen + H2O = hydroxymethylbilane + 4 NH4(+) [RHEA:13185]
  Cofactors: dipyrromethane
  Evidence for the pathway: by sequence model
Step 4 of 4: Uroporphyrinogen decarboxylase, gene hemE (Hac_1398), UniProt Q17W45, EC 4.1.1.37
  uroporphyrinogen III + 4 H(+) = coproporphyrinogen III + 4 CO2 [RHEA:19865]
  Location: Cytoplasm
  Evidence for the pathway: by sequence model
